RTKN (Homo sapiens): relations recorded in Comparative Toxicogenomics Database

RTKN is affected by 14-Deoxy-11,12-didehydroandrographolide [PMID 22101062]; 17beta-estradiol [PMID 31614463]; 2,3,7,8-tetrachlorodibenzodioxine [PMID 29704546]; 4,4'-sulfonyldiphenol [PMID 31945527]; Arsenic [PMID 25304211]; CH-223191 [PMID 29704546]; Copper [PMID 20971185]; FR900359 [PMID 37730182]; N(alpha)-methyl-L-tryptophan [PMID 31054353]; S-(1,2-dichlorovinyl)-L-cysteine [PMID 35811015]; acrylamide [PMID 28959563, 32763439]; aflatoxin B1 [PMID 27153756]; benzo[a]pyrene [PMID 27901495]; caffeine [PMID 35688186]; cisplatin [PMID 24280081]; copper(II) sulfate [PMID 19549813]; curcumin [PMID 15480428]; cyclosporin A [PMID 20106945, 25562108]; ivermectin [PMID 32959892]; leflunomide [PMID 28988120]; lipopolysaccharide [PMID 35811015]; methyl methanesulfonate [PMID 23649840]; nickel sulfate [PMID 22714537]; paracetamol [PMID 21420995, 33387578]; parthenolide [PMID 15480428].
RTKN is affected by pinostrobin [PMID 37777166]; rotenone [PMID 33512557]; sodium arsenite [PMID 22714537]; sunitinib [PMID 31533062]; trichostatin A [PMID 24935251]; valproic acid [PMID 25979313, 29154799].